SynGO synapse annotation of GABBR1
GO-CAM causal activity model. Organism: Macaca mulatta.
Rationale: Fig.5: "The majority of GABA-BR1 gold particles are located in the presynaptic grid of the asymmetric synapse (arrows), although a few particles could be seen at non-synaptic sites.". Experimental description: "Five adult male rhesus monkeys (3-5 kg) were ..."

Annotated activities:
1. activity of GABBR1 [PMID 15749345]
   occurs in: presynaptic active zone membrane (part of glutamatergic synapse (part of globus pallidus)) [PMID 15749345]

Gene products: GABBR1